A KEGG ortholog group

[Functional classification]
KEGG Orthology (KO) > Brite Hierarchies > Protein families: metabolism > Peptidases and inhibitors
KEGG Orthology (KO) > Brite Hierarchies > Protein families: genetic information processing > Ribosome biogenesis
KEGG Orthology (KO) > Brite Hierarchies > Protein families: genetic information processing > Ubiquitin system
Enzymes > 3. Hydrolases > 3.4  Acting on peptide bonds (peptidases) > 3.4.22  Cysteine endopeptidases > 3.4.22.68  Ulp1 peptidase
Peptidases and inhibitors > Cysteine peptidases > Family C48: Ulp1 endopeptidase family
Ribosome biogenesis > Eukaryotic type > Pre-60S particles > 5-FMC complex
Ubiquitin system > Deubiquitinating enzyme (DUB) > UBL-specific proteases (ULPs)

The ortholog described above: sentrin-specific protease 3
KEGG ortholog K08593
Symbol: SENP3
EC: 3.4.22.68

[Genes in model organisms]
Homo sapiens (human): SENP3
Mus musculus (house mouse): Senp3
Rattus norvegicus (rat): Senp3
Danio rerio (zebrafish): senp3a, senp3b

[References]
Nishida T et al. A novel mammalian Smt3-specific isopeptidase 1 (SMT3IP1) localized in the nucleolus at interphase. Eur J Biochem 267:6423-7 (2000) PMID:11029585
